Oxidative DNA damage leading to chromosomal aberrations and mutations (part 2 of 2)

KE2 →KE1: Increase, DNA strand breaks leads to Inadequate repair | STRONG It is well recognized that the pathways involved in the repair of DSBs is error-prone. In addition to errors induced by NHEJ, all repair mechanisms have a capacity limit; if the number of strand breaks exceed the repair capacity of the cell, unrepaired SSBs and DSBs may accumulate.
KE1 → AO1: Inadequate repair leads to Increase, mutations | STRONG Numerous studies (cell-based and in vivo) have demonstrated increases in mutation due to unrepaired oxidative DNA lesions (insufficient repair) and incorrect repair (e.g., non-homologous end joining and error-prone lesion bypass). The mechanisms by which these events occur are well-understood.
KE1 → AO2: Inadequate repair leads to Increase, chromosomal aberrations | STRONG Chromosomal aberrations may result if DNA repair is inadequate, meaning that the DSBs are misrepaired or not repaired at all. A large variety of different chromosomal aberrations can occur, depending on the timing (i.e., cell cycle) and type of inadequate repair. Examples include copy number variants, deletions, translocations, inversions, dicentric chromosomes, nucleoplasmic bridges, nuclear buds, micronuclei, centric rings, and acentric fragments. A multitude of publications are available that provide details on how these various chromosomal aberrations are formed in the context of inadequate repair.
Non-adjacent: KE2 →AO1: Increase, DNA strand breaks leads to Increase, mutations | STRONG Mechanisms of DNA strand break repair have been extensively studied. It is accepted that non-homologous end joining of DSBs can introduce deletions, insertions, translocations, or base substitution.
Non-adjacent MIE → KE2: Oxidative DNA lesions leads to Increase, DNA strand breaks | MODERATE Increase in strand breaks due to failed repair of oxidative DNA lesions is an accepted mechanism for the clastogenic effects of oxidative damage. Concurrent increases in the two KEs have been observed in previous studies. However, data that demonstrate a causal relationship, in accordance with the Bradford-Hill criteria for causality, are limited.
Non-adjacent MIE → AO1: Oxidative DNA lesions leads to Increase, mutations | STRONG Strong empirical evidence exists in literature demonstrating increases in mutation frequency due to increase in oxidative DNA lesions. Notably, mutagenicity of 8-oxodG, the most abundant oxidative DNA lesion, has been extensively studied and is well-known to cause G to T transversions.
Non-adjacent KE2→AO2: Increase, DNA strand breaks leads to Increase, chromosomal aberrations | STRONG DNA strands breaks must occur for chromosomal aberrations to occur. Increase in strand breaks, especially DSBs, may increase the risk of inadequate repair (lack of repair or misrepair) of the damage, leading to translocations, inversions, insertions, and deletions.
2. Support for Essentiality of KEs | Defining Question | High (Strong) | Moderate | Low (Weak)
Are downstream KEs and/or the AO prevented if an upstream KE is blocked? | Direct evidence from specifically designed experimental studies illustrating essentiality for at least one of the important KEs | Indirect evidence that sufficient modification of an expected modulating factor attenuates or augments a KE | No or contradictory experimental evidence of the essentiality of any of the KEs.
MIE: Increase, oxidative DNA damage | MODERATE Studies have demonstrated that indirectly reducing or increasing the amount of oxidative DNA lesions by modulating cellular ROS levels (via antioxidant addition or depletion) causes concordant changes in the levels of strand breaks and MN.
KE1: Inadequate repair | STRONG Numerous studies have investigated inadequate BER of oxidative DNA lesions by disrupting BER through generating gene KO rodent or mammalian cell models. Modulation of the downstream KEs (i.e., DNA strand breaks, mutation, MN induction) by dysfunctional BER has been demonstrated in these studies.
KE2: DNA strand breaks | MODERATE Theoretically, chromosomal aberrations (AO2) cannot occur unless DNA strand breaks occur. Predominantly, indirect evidence exists that support the essentiality of KE2 in leading to mutations (AO1).
3. Empirical Support for KERs | Defining Question | High (Strong) | Moderate | Low (Weak)
Does empirical evidence support that a change in KEup leads to an appropriate change in KEdown? Does KEup occur at lower doses and earlier time points than KE down and is the incidence of KEup> than that for KEdown? Inconsistencies? | Multiple studies showing dependent change in both events following exposure to a wide range of specific stressors. No or few critical data gaps or conflicting data | Demonstrated dependent change in both events following exposure to a small number of stressors. Some inconsistencies with expected pattern that can be explained by various factors. | Limited or no studies reporting dependent change in both events following exposure to a specific stressor; and/or significant inconsistencies in empirical support across taxa and species that don’t align with hypothesized AOP
MIE → KE1: Increase, oxidative DNA damage leads to inadequate repair | MODERATE Empirical in vitro and in vivo data demonstrate that increases in oxidative DNA lesions leads to indications of inadequate repair (i.e., increases in mutation, retention of adducts, increases in lesions despite upregulation of repair enzymes).
KE1 → KE2: Inadequate repair leads to Increase, DNA strand breaks | MODERATE Limited in vivo data are available. A few In vitro studies have demonstrated a larger increase in DNA strand breaks in BER-defective cells compared to wildtype cells, following various oxidative stresse-inducing chemical exposures. In certain cases, as demonstrated by Wang et al. (2018), knock-down of OGG1 (BER-initiating glycosylase) reduced the amount of DNA strand breaks that formed after exposure to hydrogen peroxide - mostly likely due to the reduction in the incidences of incomplete repair. As such, deficiency in different DNA repair proteins can have varying effects on downstream strand breaks; inadequate repair may manifest differently for different stressors.
KE2 →KE1: Increase, DNA strand breaks leads to Inadequate repair | MODERATE Results from many studies indicate dose/incidence and temporal concordance between the frequency of DSBs and the rate of inadequate repair. As DNA damage accumulates in cells, the incidence of inadequate DNA repair activity (in the form of non-repaired or misrepaired DSBs) also increases. Uncertainties in this KER include controversy surrounding the error rate of NHEJ, differences in responses depending on genotoxicant exposure levels and confounding clinical factors (such as smoking) that affect DSB repair fidelity.
KE1 → AO1: Inadequate repair leads to Increase, mutations | STRONG Repair deficiency causing increases in mutations has been extensively demonstrated in both in vitro and in vivo. Overexpression of repair enzymes has been shown to reduce mutation frequency following chemical exposure in vitro, which further supports the causal relationship between these two KEs.
KE1 → AO2: Inadequate repair leads to Increase, chromosomal aberrations | MODERATE There is little empirical evidence available that directly examines the dose and incidence concordance between DNA repair and CAs within the same study. Similarly, there is not clear evidence of a temporal concordance between these two events. More research is required to establish empirical evidence for this KER.
Non-adjacent: KE2 →AO1: Increase, DNA strand breaks leads to Increase, mutations | MODERATE Evidence from in vitro and in vivo studies demonstrating dose and temporal concordance of the two KEs are available. These investigations utilized various stressors such as chemicals and ionizing radiation.
Non-adjacent MIE → KE2: Oxidative DNA lesions leads to Increase, DNA strand breaks | MODERATE Both in vitro and in vivo data are available that the demonstrate dose-response concordance of oxidative DNA lesions formation and strand breakage following exposure to various stressors. However, the temporal concordance between the KEs is not strong; there are discrepancies in the temporal sequence of events that appear to be dependent on the endpoint used to measure the KE (i.e., Fpg comet assay vs. 8-oxodG immunodetection, comet assay vs. ɣ-H2AX immunodetection).
Non-adjacent MIE → AO1: Increase, oxidative DNA lesions leads to Increase, mutations | STRONG This KER was demonstrated by knocking out oxidative DNA damage repair protein (OGG1) and exposure to different ROS-inducing chemicals in vitro and in vivo. It is clear that an increase in oxidative DNA lesions is followed by an increase in mutant frequency or G to T transversions.
Non-adjacent KE2→AO2: Increase, DNA strand breaks leads to Increase, chromosomal aberrations | MODERATE Temporal concordance is clear in both in vitro and in vivo data. However, due to the differences in the methods used to measure strand breaks and chromosomal aberrations, the concentration-response of these events often appear to be discordant.
Please also refer to AOP #272 “ Direct deposition of ionizing energy onto DNA leading to lung cancer”, which shares numerous KE and KERs.

Known modulating factors:
Modulating Factor (MF) | Influence or Outcome | KER(s) involved
| |

Quantitative considerations:
The quantitative understanding of the KERs in this AOP is overall weak. Different cell types have different baseline levels of antioxidants and antioxidant enzymes, as well as different oxidative DNA lesion repair capacity. For example, Nishioka et al. (1999) demonstrated difference in the expression level of OGG1 mRNA across different human tissues (Nishioka et al., 1999). Thus, the quantity of oxidative DNA lesions required to overwhelm the repair mechanisms and lead to chromosomal damage or mutations differ by cell type. Furthermore, antioxidant and DNA repair capacities differ by individual in vivo and are influenced by factors such as age and the disease state of the individual; for example, DNA repair ability and antioxidant enzyme activities are known to decline with age in humans (Liguori et al., 2018; Kozakiewicz et al., 2019; Chen et al., 2020). Such are modulating factors for the AOP progression. Thus, we note that different thresholds exist for the amount of oxidative DNA damage that leads to the AO, depending on the individual and the modulating factors affecting the individual.
Modulating Factors
As discussed above, there are various modulating factors for this AOP, including genetic polymorphisms in DNA repair and antioxidant response-associated genes in individuals and the metabolic competency (i.e., phase 2 xenobiotic metabolism) of the cell line used. For in vitro experiments, a critical consideration is the concentration at which genomic effects are measured, as ROS production is expected to be highly elevated at overtly cytotoxic concentrations (i.e., generally >50% cytotoxicity in the context of genotoxicity testing). Mutations and chromosomal aberrations occurring above certain levels of cytotoxicity are not considered relevant to in vivo outcomes. As such, in vitro genotoxicity testing guidelines should be consulted for specific recommendations for selecting the top chemical exposure concentrations.

Potential applications:
Genotoxicity testing is a fundamental requirement for all chemical and pharmaceutical safety assessments. Although there are established guidelines for in vitro tests, the current standard in vitro genotoxicity assays provide limited mechanistic information and suffer from high sensitivity and low specificity, potentially leading to unnecessary follow up work. The field is moving towards the use of more biologically relevant in vitro models and tests that inform on mechanisms that cause the observed apical outcome (Whitwell et al., 2015). There is also a movement away from the notion that genotoxicity testing is only valuable to inform potential hazards and identify genotoxic mechanisms of carcinogenesis, as many mechanisms of genotoxicity only operate once a critical exposure threshold is satisfied. Indeed, there is increasing use of genotoxicity data in deriving points of departure to inform risk assessments (Klapacz and Gollapudi, 2020; Luijten et al., 2020; White et al., 2020). Overall, understanding the biological mechanisms (i.e., the MIEs and KEs) that lead to genotoxic outcomes is essential to the risk assessment process (Dearfield et al., 2017), especially if the mechanism is not biologically active at clinically relevant exposures . This AOP network provides a framework for assembling information from different mechanism-based tests to determine the probability that an agent induces oxidative DNA damage, which can be used to demonstrate that the agent itself is not DNA reactive. For example, analysis of a chemical using the Bradford-Hill criteria aligned against this AOP network could be used to determine if the chemical’s primary mode of action is via ROS-induction, rather than an artefact of over-exposure (e.g., cytotoxicity). In the case of a true ROS-driven mechanism, levels of oxidative DNA damage and likely cell cycle delay should occur at concentrations below those that induce chromosomal aberrations and mutations.
Oxidative DNA damage is a long established mechanism of inducing genotoxicity and, thus, a useful endpoint in assessing genotoxicity risk. From a human health perspective, there is an increasing understanding (and acceptance) of the fact that genomic damage such as mutations, in and of themselves, are adverse (e.g., germ cell mutations) (Heflich et al., 2020). However, a chemical that induces oxidative DNA damage will demonstrate a threshold concentration, below which it does not induce measurable genotoxicity. This is due to the various pathways of endogenous DNA repair and enzymatic reductions that prevent progression of oxidative lesions to adverse genotoxicity outcomes, facilitating quantification of safe permissible exposures. Hence, once it is demonstrated for a chemical that this AOP is operable, a quantitative assessment of in vivo genotoxicity data (e.g., micronuclei or mutations) could be used to assess risk, provided the study design is appropriate (White and Johnson, 2016; Dearfield et al., 2017; White et al., 2020).
Overall, AOP networks (such as this one) can inform how different testing methods, including fit-for-purpose mechanistic assays, should be used to quantitatively relate KEs to specific adverse genotoxic outcomes. Presently, this AOP network documents clear gaps in the quantitative understanding of genomic damage induced by oxidative DNA lesions that when filled, will enhance risk assessment and predictive toxicology for chemicals that induce oxidative DNA lesions. In conclusion, AOPs like this can be applied in regulatory assessment of chemicals to (a) facilitate mode of action analysis of chemicals to hypothesize potential molecular initiating events; (b) identify test methods and strategies for use with untested chemicals to link them to the appropriate AOP(s); (c) highlight knowledge gaps and uncertainties in genotoxic MOAs; (d) facilitate the development of new ‘all-in-one’ testing strategies, where MOA and apical endpoints are measured concomitantly; and (e) support a non-linear risk assessment when direct DNA-reactivity is not empirically supported.

References:
Alpire, M., C. Cardoso, C. Seabra Pereira, and D. Ribeiro (2019), "Genomic instability in Buccal mucosal cells of children living in abnormal conditions from Santos-Sao Vicente Estuary", Int J Environ Health Res, 1:1-7.
Arai, T., V.P. Kelly, O. Minowa, T. Noda, and S. Nishimura (2002), "High accumulation of oxidative DNA damage, 8-hydroxyguanine, in Mmh/Ogg1 deficient mice by chronic oxidative stress", Carcinogenesis, 23:2005-2010.
Ataseven, N., C. Yuzbasioglu A., and F. Unal (2016), "Genotoxicity of monosodium glutamate", Food Chem Toxicol, 91:8-18.
Ba, X., and I. Boldogh (2018), "8-Oxoguanine DNA glycosylase 1: Beyond repair of the oxidatively modified base lesions", Redox Biol,14:669-678. .
Ballmaier, D. and B. Epe (2006), "DNA damage by bromate: Mechanism and consequences", Toxicol, 221:166-171.
Barnes R., E. Fouquerel, and P. Opresko (2019), "The impact of oxidative DNA damage and stress on telomere homeostasis", Mech Ageing Dev, 177: 37–45.
Beddowes, E., S. Faux, and J.K. Chipman (2003), "Chloroform, carbon tetrachloride and glutathione depletion induce secondary genotoxicity in liver cells via oxidative stress", Toxicol, 187:101-115.
Benbrook, C.M. (2019), "How did the US EPA and IARC reach diametrically opposed conclusions on the genotoxicity of glyphosate-based herbicides?", Envrion Sci Eur, 31:2.
Berquist, B. and D. Wilson III (2012), "Pathways for Repairing and Tolerating the Spectrum of Oxidative DNA Lesions", Cancer Lett, 327:61-72.
Bordin, D. L., Lirussi, L., and H. Nilsen (2021), "Cellular response to endogenous DNA damage: DNA base modifications in gene expression regulation", DNA Repair (Amst), 99:103051.
Bolzan, A. D. (2012), "Chromosomal aberrations involving telomeres and interstitial telomeric sequences", Mutagenesis, 27: 1-15.
Brandsma, I. and D. C. van Gent (2012), "Pathway choice in DNA double strand break repair: observations of a balancing act", Genome Integr, 3:9.
Cadet, J. and J.R. Wagner (2013), "DNA Base Damage by Reactive Oxygen Species, Oxidizing Agents, and UV Radiation", Cold Spring Harb Perspect Biol, 5:a012559.
Caglayan M, J. K. Horton, D. P. Dai , D. F. Stefanick, and S. H. Wilson. (2017). "Oxidized nucleotide insertion by pol β confounds ligation during base excision repair". Nature Communications 8.
Cannan, W. J. and D. S. Pederson (2017), "Mechanisms and Consequences of Double-strand DNA Break Formation in Chromatin", J Cell Physiol, 231:3-14.
Ceccaldi, R., B. Rondinelli, and A.D. D'Andrea (2016), "Repair Pathway Choices and Consequences at the Double-Strand Break", Trends Cell Biol, 26:52-64.
Cha, M., D. G. Kim, and I. Mook-Jung. (2015). "The role of mitochondrial DNA mutation on neurodegenerative diseases". Exp Mol Med 47:e150.
Chen Y, A. Geng, W. Zhang, Z. Qian, X. Wan , Y. Jiang, and Z. Mao (2020), "Fight to the bitter end: DNA repair and aging", Ageing Res Rev, 64:101154.
Colussi, C., E. Parlanti, P. Degan, M. Crescenzi, E. Dogliotti, and M. Bignami (2002). "The Mammalian Mismatch Repair Pathway Removes DNA 8-oxodGMP Incorporated from the Oxidized dNTP Pool". Curr Biol 12:912-918.
Cooke, M., M. Evans, M. Dizdaroglu, and J. Lunec (2003), "Oxidative DNA damage: mechanisms, mutation, and disease", FASEB J, 17:1195-1214.
Coquerelle, T., J. Dosch, and B. Kaina (1995), "Overexpression of N-methylpurine-DNA glycosylase in Chinese hamster ovary cells renders them more sensitive to the production of chromosomal aberrations by methylating agents - a case of imbalanced DNA repair ", Mutat Res, 336:9-17.
Dan Dunn, J., L. A. Alvarez, X. Zhang, and T. Soldati (2015), "Reactive oxygen species and mitochondria: A nexus of cellular homeostasis", Redox biol, 6: 472–485.
Dearfield, K., B. Gollapudi, J. Bemis, R. Benz, G. Douglas, R. Elespuru, G. Johnson, D. Kirkland, M. LeBaron, A. Li, F. Marchetti, L. Pottenger, E. Rorije, J. Tanir, V. Thybaud, J. van Benthem, C.L. Yauk, E. Zeiger, and M. Luijten (2017), "Next Generation Testing Strategy for Assessment of Genomic Damage: A conceptual framework and considerations", Environ Mol Mutagen, 58:264-283.
Deavall, D., E. Martin, J. Hornet, and R. Roberts (2012), "Drug-Induced Oxidative Stress and Toxicity", J Toxicol, 2012:645460.
Deferme, L., J.J. Briede, S.M. Claessen, D.G. Jennen, R. Cavill, and J.C. Kleinjans (2013), "Time series analysis of oxidative stress response patterns in HepG2: A toxicogenomics approach ", Toxicol, 306:24-34.
Dong, H., D. Xu, L. Hu, L. Li, E. Song, and Y. Song (2014), "Evaluation of N-acetyl-cysteine against tetrachlorobenzoquinoneinduced genotoxicity and oxidative stress in HepG2 cells", Food Chem Toxicol, 64:291-297.
Dong, J., J. Wang, Q. Qian, G. Li, D. Yang, and C. Jiang (2019), "Micronucleus assay for monitoring the genotoxic effects of arsenic in human populations: A systematic review of the literature and meta-analysis", Mutat Res, 780:1-10.
Durante, M., J.S. Bedford, D.J. Chen, S. Conrad, M.N. Cornforth, A.T. Natarajan, D. van Gent, and G. Obe (2013), "From DNA damage to chromosome aberrations: Joining the break", Mutat Res, 756:5-13.
Ensminger, M., L. Iloff, C. Ebel, T. Nikolova, B. Kaina, and M. Lobrich (2014), "DNA breaks and chromosomal aberrations arise when replication meets base excision repair", J Cell Biol, 206:29.
Federici, C., K. Drake, C. Rigelsky, L. McNelly, S. Meade, S. Comhair, S. Erzurum, and M. Aldred (2015), "Increased Mutagen Sensitivity and DNA Damage in Pulmonary Arterial Hypertension", Am J Respir Crit Care Med, 192:219-228.
Fouquerel, E., J. Lormand, A. Bose, H. T. Lee, G. S. Kim, J. Li, Sobol, B. D. Freudenthal, S. Myong, and P. L. Opresko (2016), "Oxidative guanine base damage regulates human telomerase activity", Nat Struct Mol Biol, 23: 1092–1100.
Fouquerel, E., R. P. Barnes, S. Uttam, S. C. Watkins, M. P. Bruchez, and P. L. Opresko (2019), "Targeted and Persistent 8-Oxoguanine Base Damage at
Telomeres Promotes Telomere Loss and Crisis", Mol Cell, 75: 117-130.
Fujita, M., H. Sasanuma, K. Yamamoto, H. Harada, A. Kurosawa, N. Adachi, M. Omura, M. Hiraoka, S. Takeda, and K. Hirota (2013), "Interference in DNA Replication Can Cause Mitotic Chromosomal Breakage Unassociated with Double-Strand Breaks", PLoS One, 8:e60043.
Gedik, C., S. Boyle, S. Wood, N. Vaughan, and A.R. Collins (2002), "Oxidative stress in humans: validation of biomarkers of DNA damage", Carcinogenesis, 23:1441-1446.
Guo, C., P. Ding, C. Xie, C. Ye, M. Ye, C. Pan, X. Cao, S. Zhang, and S. Zheng (2017), "Potential application of the oxidative nucleic acid damage biomarkers in detection of diseases", Oncotarget, 8:75767-75777.
Gustafson, H. H., D. Holt-Casper, D. W. Grainger, and H. Ghandehari, (2015), "Nanoparticle Uptake: The Phagocyte Problem", Nano today, 10(4): 487–510.
Hashimoto, K., Y. Tominaga, Y. Nakabeppu, and M. Moriya (2004), "Futile short-patch DNA base excision repair of adenine:8-oxoguanine mispair", Nucleic Acids Res, 32:5928-5934.
Hayashi, H., Y. Tominaga, S. Hirano, A. E. McKenna, Y. Nakabeppu, and Y. Matsumoto (2002), "Replication-associated repair of adenine:8-oxoguanine mispairs by MYH", Curr Biol, 12:335–339.
Heflich R. H., G. E. Johnson, A. Zeller, F. Marchetti, G. R. Douglas, K. L. Witt, B. B. Gollapudi, and P. A. White (2020), "Mutation as a Toxicological Endpoint for Regulatory Decision‐Making", Environ Mol Mutagen 61:34-41.
Hanchi, M., L. Campo, E. Polledri, L. Olgiati, D. Consonni, D. Saidane-Mosbahi, and S. Fustinoni (2017), "Urinary 8-Oxo-7,8-Dihydro-2'-Deoxyguanosine in Tunisian Electric Steel Foundry Workers Exposed to Polycyclic Aromatic Hydrocarbons", Ann Work Expo Health, 61:333-343.
Hu, J., N.C. de Souza-Pinto, K. Haraguchi, B. Hogue, P. Jaruga, M.M. Greenberg, M. Dizdaroglu, and V. Bohr (2005), "Repair of formamidopyrimidines in DNA involves different glycosylases: role of the OGG1, NTH1, and NEIL1 enzymes", J Biol Chem, 280:40544-40551.
Iliakis, G., H. Wang, A.R. Perrault, W. Boecker, B. Rosidi, F. Windhofer, W. Wu, J. Guan, G. Terzoudi, and G. Pantelias (2004), "Mechanisms of DNA double strand break repair and chromosome aberration formation", Cytogenet Genome Res, 104:14-20.
Jena, N. R. and P. C. Mishra. (2012). "Formation of ring-opened and rearranged products of guanine: Mechanisms and biological significance". Free Rad Biol Med 53:81-94.
Kier, L.D. and D. Kirkland (2013), "Review of genotoxicity studies of glyphosate and glyphosate-based formulations", Crit Rev Toxicol, 43:283-315.
Klapacz, J. and B. B. Gollapudi (2020), "Considerations for the Use of Mutation as a Regulatory Endpoint in Risk Assessment", Environ Mol Mutagen 61:84-93.
Klungland, A., I. Rosewell, S. Hollenbach, E. Larsen, G. Daly, B. Epe, E. Seeberg, T. Lindahl, and D. Barnes (1999), "Accumulation of premutagenic DNA lesions in mice defective in removal of oxidative base damage", Proc Natl Acad Sci USA, 96:13300-13305.
Kozakiewicz, M., M. Kornatowski, O. Krzywińska, and K. Kędziora-Kornatowska (2019), "Changes in the blood antioxidant defense of advanced age people", Clin Interv Aging, 14: 763–771.
Kramara, J., B. Osia, and A. Malkova (2018), "Break-Induced Replication: The Where, The Why, and The How", Trends Genet, 34:518-531.
Kurashige, T., M. Shimamura, and Y. Nagayama (2017), "N-Acetyl-l-cysteine protects thyroid cells against DNA damage induced by external and internal irradiation", Radiat Environ Biophys, 56:405-412.
Li, P., Y. Gu, S. Yu, Y. Li, J. Yang, and G. Jia (2014), "Assessing the suitability of 8-OHdG and micronuclei as genotoxic biomarkers in chromate-exposed workers: a cross-sectional study", BMJ Open, 4:e005979.
Liguori, I., G. Russo, F. Curcio, G. Bulli, L. Aran, D. Della-Morte, G. Gargiulo, G. Testa, F. Cacciatore, D. Bonaduce, and P. Abete (2018), "Oxidative stress, aging, and diseases", Clin Interv Aging, 13:757-772.
Liljedahl, E., K. Wahlberg, C. Liden, M. Albin, and K. Broberg (2019), "Genetic variants of filaggrin are associated with occupational dermal exposure and blood DNA alterations in hairdressers", Sci Total Environ, 653:45-54.
Luijten, M., N S. Ball, K. Dearfield, B. B. Gollapudi, G. E. Johnson, F. Madia, L. Peel, S. Pfuhler, R. S. Settivari, W. Ter Burg, P. A. White, and J. van Benthem (2020), "Utility of a next generation framework for assessment of genomic damage: A case study using the industrial chemical benzene", Environ Mol Mutagen, 61:94-113.
Mao, Z., M. Bozzella, A. Seluanov, and V. Gorbunova (2008a), "Comparison of nonhomologous end joining and homologous recombination in human cells", DNA Repair, 7:1765-1771.
Mao, Z., M. Bozzella, A. Seluanov, and V. Gorbunova (2008b), "DNA repair by nonhomologous end joining and homologous recombination during cell cycle in human cells", Cell Cycle, 7:2902-2906.
Markkanen, E., B. Castrec, G. Villani, and U. Hübscher (2012), "A switch between DNA polymerases δ and λ promotes error-free bypass of 8-oxo-G lesions", Proc Natl Acad Sci USA, 109: 20401–20406.
Markkanen, E. (2017), "Not breathing is not an option: How to deal with oxidative DNA damage", DNA Repair, 59:82-105.
Mazlumoglu, M.R., O. Ozkan, H.H. Alp, E. Ozyildirim, F. Bingol, O. Yoruk, and O. Kuduban (2017), "Measuring Oxidative DNA Damage With 8-Hydroxy-2'-Deoxyguanosine Levels in Patients With Laryngeal Cancer", Ann Otol Rhinol Laryngol, 126:103-109.
Mehta, A. and J. Haber (2014), "Sources of DNA Double-Strand Breaks and Models of Recombinational DNA Repair", Cold Spring Harb Perspect Biol, 6:a016428.
Nakamura T., K. Okabe, S. Hirayama, M. Chirifu, S. Ikemizu, H. Morioka, Y. Nakabeppu and Y. Yamagata (2021), "Structure of the mammalian adenine DNA glycosylase MUTYH: insights into the base excision repair pathway and cancer", Nucleic Acids Res, 49:7154–7163.
Nallanthighal, S., C. Chan, T. Murray, A. Mosier, N. Cady, and R. Reliene (2017), "Differential effects of silver nanoparticles on DNA damage and DNA repair gene expression in Ogg1-deficient and wild type mice", Nanotoxicol, 11:996-1011.
Nemec, A., S. Wallace, and J. Sweasy (2010), "Variant base excision repair proteins: Contributors to genomic instability", Seminars Cancer Biol, 20:320-328.
Obe, G., C. Johannes, and S. Ritter (2010), "The number and not the molecular structure of DNA double-strand breaks is more important for the formation of chromosomal aberrations: A hypothesis", Mutat Res, 701:3-11.
Ojha, J., I. Dyagil, S. Finch, R. Reiss, A. de Smith, S. Gonseth, M. Zhou, H. Hansen, A. Sherborne, J. Nakamura, P. Bracci, N. Gudzenko, M. Hatch, N. Babkina, M.P. Little, V.V. Chumak, K. Walsh, D. Bazyka, J. Wiemels, and L. Zablotska (2018), "Genomic characterization of chronic lymphocytic leukemia (CLL) in radiation-exposed Chornobyl cleanup workers", Environ Health, 17:43.
Oka, S. and Y. Nakabeppu (2011), "DNA glycosylase encoded by MUTYH functions as a molecular switch for programmed cell death under oxidative stress to suppress tumorigenesis", Cancer Sci, 102:677-682.
Ondovcik, S.L., L. Tamblyn, J.P. McPherson, and P. Wells (2012), "Oxoguanine Glycosylase 1 (OGG1) Protects Cells from DNA Double-Strand Break Damage Following Methylmercury (MeHg) Exposure", Toxicol Sci, 128:272-283.
Parke, D. V. (1982), "Mechanisms of chemical toxicity--a unifying hypothesis", Regul Toxicol Pharmacol, 2(4):267-86.
Petersen, S., G. Saretzki, and T. von Zglinicki (1998), "Preferential accumulation of single-stranded regions in telomeres of human fibroblasts", Exp Cell Res, 239:152-60.
Platel, A., F. Nesslany, V. Gervais, and D. Marzin (2009), "Study of oxidative DNA damage in TK6 human lymphoblastoid cells by use of the in vitro micronucleus test: Determination of No-Observed-Effect Levels", Mutat Res, 678:30-37.
Poetsch, A., S. Boulton, and N. Luscombe (2018), "Genomic landscape of oxidative DNA damage and repair reveals regioselective protection from mutagenesis", Genome Biol, 19:215.
Reliene, R., E. Fischer, and R. Schiestl (2004), "Effect of N-Acetyl Cysteine on Oxidative DNA Damage and the Frequency of DNA Deletions in Atm-Deficient Mice", Cancer Res, 64:5148-5153.
Rodgers, K. and M. McVey (2016), "Error-prone repair of DNA double-strand breaks", J Cell Physiol, 231:15-24.
Roszkowski, K., W. Jozwicki, P. Blaszczyk, A. Mucha-Malecka, and A. Siomek (2011), "Oxidative damage DNA: 8-oxoGua and 8-oxodG as molecular markers of cancer", Medical Science Monitor, 17:329-333.
Russo, M. T., M. F. Blasi, F. Chiera, P. Fortini, P. Degan, P. Macpherson, M. Furuichi, Y. Nakabeppu, P. Karran , G. Aquuilina, and M. Bignami. (2004). "The Oxidized Deoxynucleoside Triphosphate Pool Is a Significant Contributor to Genetic Instability in Mismatch Repair-Deficient Cells". Mol Cell Biol 24:465-474.
Saki M, Prakash A. 2017. DNA Damage Related Crosstalk Between the Nucleus and Mitochondria. Free Radic Biol Med 107:216-227.
Sakofsky, C.J., S. Ayyar, A. Deem, W.H. Chung, G. Ira, and A. Malkova (2015), "Translesion Polymerases Drive Microhomology-Mediated Break-Induced Replication Leading to Complex Chromosomal Rearrangements", Mol Cell, 60:860-872.
Sedletska, Y., J.P. Radicella, and E. Sage (2013), "Replication fork collapse is a major cause of the high mutation frequency at three-base lesion clusters", Nucleic Acids Res, 41:9339-9348.
Shah, A., K. Gray, N. Figg, A. Finigan, L. Starks, and M. Bennett (2018), ". Defective Base Excision Repair of Oxidative DNA Damage in Vascular Smooth Muscle Cells Promotes Atherosclerosis", Circulation, 138:1446-1462.
Shih, W., C. Chang, H. Chen, and K. Fan (2018), "Antioxidant activity and leukemia initiation prevention in vitro and in vivo by N‑acetyl‑L‑cysteine", Oncol Lett, 16:2046-2052.
Smith, M.T., K.Z. Guyton, C.F. Gibbons, J.M. Fritz, C.J. Portier, I. Rusyn, D.M. DeMarini, J.C. Caldwell, R.J. Kavlock, P.F. Lambert, S.S. Hecht, J.R. Bucher, B.W. Stewart, R.A. Baan, V.J. Cogliano, and K. Straif. (2016), "Key Characteristics of Carcinogens as a Basis for Organizing Data on Mechanisms of Carcinogenesis", Environ Health Perspect. 2016 Jun;124(6):713-21.
Suzuki, T., H. Harashima, and H. Kamiya (2010), "Effects of base excision repair proteins on mutagenesis by 8-oxo-7,8-dihydroguanine (8-hydroxyguanine) paired with cytosine and adenine", DNA Repair, 9:542-550.
Taggart, D., S. Fredrickson, V. Gadkari, and Z. Suo (2014), "Mutagenic Potential of 8-Oxo-7,8-dihydro-2′-deoxyguanosine Bypass Catalyzed by Human Y-Family DNA Polymerases", Chem Res Toxicol, 27:931-940.
Tatsumi-Miyajima, J., T. Yagi, and H. Takebe (1993), "Analysis of mutations caused by DNA double-strand breaks produced by a restriction enzyme in shuttle vector plasmids propagated in ataxia telangiectasia cells", Mutat Res, 294:317-323.
Tell, G., F. Quadrifoglio, C. Tiribelli, and M.R. Kelley (2009), "The Many Functions of APE1/Ref-1: Not Only a DNA Repair Enzyme", Antioxid Redox Signal, 11:601-619.
Veith, A. and B. Moorthy, (2018), "Role of cytochrome P450s in the generation and metabolism of reactive oxygen species", Curr opin toxicol, 7: 44–51.
Wang, R., C. Li, P. Qiao, Y. Xue, X. Zheng, H. Chen, X. Zeng, W. Liu, I. Boldogh, and X. Ba (2018), "OGG1-initiated base excision repair exacerbates oxidative stress-induced parthanatos", Cell Death and Disease, 9:628.
Whitaker, A., M. Schaich, M.S. Smith, T. Flynn, and B. Freudenthal (2017), "Base excision repair of oxidative DNA damage: from mechanism to disease", Front Biosci, 22:1493-1522.
White, P. A., A. S. Long, and G. E. Johnson (2020), "Quantitative Interpretation of Genetic Toxicity Dose‐Response Data for Risk Assessment and Regulatory Decision‐Making: Current Status and Emerging Priorities", Environ Mol Mutatgen, 61:66-83.
White, P.A. and G.E. Johnson (2016), "Genetic toxicology at the crossroads-from qualitative hazard evaluation to quantitative risk assessment", Mutagenesis, 31:233-237.
Whitwell, J., R. Smith, K. Jenner, H. Lyon, D. Wood, J. Clements, K. Aschcroft-Hawley, B. B. Gollapudi, D. Kirkland, E. Lorge, S. Pfuhler, J. Tanir, and V. Thybaud (2015), "Relationships between p53 status, apoptosis and induction of micronuclei in different human and mouse cell lines in vitro: implications for improving existing assays", Environ Mutatgen, 789-790:7-27.
Wirth, N., C.N. GrosBuechner, C. Kisker, and I. Tessmer (2016), "Conservation and Divergence in Nucleotide Excision Repair Lesion Recognition", J Biol Chem, 291:18932-18946.
Yang, N., A. Chaudry, and S. Wallace (2006), "Base excision repair by hNTH1 and hOGG1: A two edged sword in the processing of DNA damage in gamma-irradiated human cells", DNA Repair, 5:43-51.
Yang, N., H. Galick, and S. Wallace (2004), "Attempted base excision repair of ionizing radiation damage in human lymphoblastoid cells produces lethal and mutagenic double strand breaks", DNA Repair, 3:1323-1334.
Yu, H., L. Venkatarangan, J. Wishnok, and S. R. Tannenbaum. (2005). "Quantitation of Four Guanine Oxidation Products from Reaction of DNA with Varying Doses of Peroxynitrite". Chem Res Toxicol 18:1849-1857.
Zhu, F., Y. Zhang, L. Shi, C. Wu, S. Chen, H. Zheng, and D. Song (2019), "Gene mutation detection of urinary sediment cells for NMIBC early diagnose and prediction of NMIBC relapse after surgery", Medicine, 98:e16451.